A human gene variant entry

## Variations
- mutations; OmimVar: 605232

## Networks
- Hormone/cytokine signaling (nt06325)

## Diseases
- Hereditary sensory and autonomic neuropathy (H00265)

Name of this variant: WNK1 mutation
KEGG variant 65125v1, Homo sapiens
Type: Loss of function
Gene: WNK1  serine/threonine-protein kinase WNK1 isoform 1

## References
- Shekarabi M et al. Mutations in the nervous system--specific HSN2 exon of WNK1 cause hereditary sensory neuropathy type II. J Clin Invest 118:2496-505 (2008) doi:10.1172/JCI34088
